Pathway figure: Schematic diagram of the three pathways of the complement system, highlighting the upregulator (properdin) and downregulator (factor H) of the alternative pathway
Paper: Human Properdin Opsonizes Nanoparticles and Triggers a Potent Pro-inflammatory Response by Macrophages without Involving Complement Activation. Lubna Kouser, et al. Front Immunol. 2018;9:131. PMC5816341, Figure 1
Candidate Homo sapiens genes, from OCR of the figure and alias matching: C3, C5, C4A, C6, TSR3, TSR1, TSR2, C2, C1S, CS

Caption: (A) Schematic diagram of the three pathways of the complement system, highlighting the upregulator (properdin) and downregulator (factor H) of the alternative pathway. The three complement systems, the classical, alternative, and lectin pathways merge in C5 convertase. C5 convertase cleaves C5 forming C5b, which combines with C6, C7, C8, and C9 to form the membrane attack complex (MAC). Activation of the classical pathway occurs upon recognition and binding of targets via C1q, which in turn activates C1r and C1s, and C1s cleaves C4 and C2. The lectin pathway is activated when mannose-binding lectin (MBL) or ficolins bind to microbial surfaces or other targets, and this binding activates MBL-associated serine proteases (MASPs), similar to C1s, which cleave C4 and C2. Classical and lectin pathway cleaved products of C4 and C2 form C3 convertase (C4bC2a), which cleaves C3 into C3b, the major opsonin of the complement system, binds covalently to targets. C3b also binds to C4b2a, altering its substrate preference to cleave C5 and thus forming C5 convertase C4b2a3b, which cleaves C5 into C5a and C5b. C5b assembles with C6, C7, C8, and C9 to form the MAC, which can cause disruption or lysis of target cells. The alternative pathway C3 convertase C3bBb is a homolog of C4b2a. It is formed by slow hydrolysis of C3 to form C3(H2O), which is similar to C3b in conformation. C3(H2O) forms a complex with factor B (FB), and FB in the complex is cleaved to form C3(H2O)Bb, plus Ba, by factor D (FD). C3(H2O)Bb itself cleaves C3 to form C3a plus C3b, and C3b then reacts with FB and FD to form C3bBb, in the same way as C3(H2O)Bb is formed. C3bBb is unstable, but is stabilized by properdin, which holds together the C345C domain in C3b and the vWF domain in Bb, and also repositions the thioester-containing domain in C3b that is involved in the decay process of C3 convertase. (B) Representative diagram of the modular organization of human properdin including thrombospondin repeats. Properdin is found in serum as monomers, dimers, trimers, and tetramers of a polypeptide made up of seven thrombospondin type I repeat (TSR) domains. It enhances alternative pathway activation by stabilization of C3 and C5 convertases. TSR0 is the N-terminal TSR. TSR4 and TSR5 modules expressed in tandem in E. coli have also been depicted.
